4-hydroxybenzophenone
Mus musculus, Comparative Toxicogenomics Database, MeSH C024292

4-hydroxybenzophenone results in increased expression of mRNA:
- Adm2, Akr1b7, Atp2a3, Ccl2, Cdsn, Cntnap3, Cxcl1, Cxcl10, Cyb5r1, Fbln5, Fibin, Gdf15, Kcnt2, Mylk2, Ostn, P2rx3, Slc7a3, Soat2, Tgm1 (PMID 35476924)

4-hydroxybenzophenone results in increased expression of protein:
- Atf4, Atf6, Cxcl1 (PMID 35476924)

4-hydroxybenzophenone results in increased expression of protein modified form:
- Casp3 (PMID 35476924)

4-hydroxybenzophenone results in decreased expression of protein:
- Mki67 (PMID 35476924)

Interactions in context:
- CXCL1 protein promotes the reaction [4-hydroxybenzophenone results in increased expression of ATF4 protein] (PMID 35476924)
- CXCL1 protein promotes the reaction [4-hydroxybenzophenone results in increased expression of ATF6 protein] (PMID 35476924)
- CXCL1 protein promotes the reaction [4-hydroxybenzophenone results in increased expression of CASP3 protein modified form] (PMID 35476924)
- CXCL1 protein promotes the reaction [4-hydroxybenzophenone results in decreased expression of MKI67 protein] (PMID 35476924)

Effects on cell and tissue processes:
- 4-hydroxybenzophenone results in increased negative regulation of stem cell proliferation, in Hippocampus, Neural Stem Cells, Spheroids, Cellular (PMID 35476924)
- CXCL1 protein promotes the reaction [4-hydroxybenzophenone results in increased negative regulation of stem cell proliferation], in Hippocampus, Neural Stem Cells (PMID 35476924)
